Wheat oligopeptides enhance the intestinal mucosal barrier and alleviate inflammation via the TLR4/Myd88/MAPK signaling pathway in aged mice
Wheat oligopeptides enhance the intestinal mucosal barrier and alleviate inflammation via the TLR4/Myd88/MAPK signaling pathway in aged mice. Yang Xian, et al. Food Nutr Res. 2022;66:10.29219/fnr.v66.5690. PMC8861859, F7

The mechanism pathways that intervened intestinal mucosal injury induced by aging and the intestinal protective effects of wheat oligopeptide. (→: activate; ┤: inhibit).

Candidate Homo sapiens genes, from OCR of the figure and alias matching: MICE, TLR4, MYD88, IL1B, ICAM1, CAT
Candidate Mus musculus genes, from OCR of the figure and alias matching: Tlr4, Myd88, Cat
